Curated chemical-gene interactions, Comparative Toxicogenomics Database
Organism: Homo sapiens

The compound results in increased expression of protein:
- AIFM1, BAD, CASP3, CASP8, CASP9, CDKN1A, CDKN2A, CYCS, GLB1, H2AX, IL6, RIPK1, RIPK3 (PMID 38325520)

The compound affects the expression of protein:
- BAX, BCL2L1 (PMID 38325520)

The compound results in decreased expression of protein:
- BCL2, LMNB1 (PMID 38325520)

The compound binds to protein:
- ADRB1 (PMID 10372227)

The compound results in increased phosphorylation of protein:
- ATM (PMID 38325520)

The compound results in decreased activity of protein:
- CASP2 (PMID 38325520)

The compound results in decreased cleavage of protein:
- CASP3 (PMID 38325520)

Interactions in context:
- the compound binds to and results in decreased activity of ADRB1 protein (PMID 11436944)
- [the compound binds to ADRB2 protein] which results in decreased abundance of Cyclic AMP (PMID 17925438)
- the compound binds to and results in decreased activity of ADRB2 protein (PMID 11436944)
- ABT-737 affects the reaction [the compound affects the expression of BCL2L1 protein] (PMID 38325520)
- ABT-737 inhibits the reaction [the compound results in decreased cleavage of CASP3 protein] (PMID 38325520)
- benzyloxycarbonyl-isoleucyl-glutamyl-threonyl-aspartic acid fluoromethyl ketone inhibits the reaction [the compound results in increased expression of CASP8 protein] (PMID 38325520)
- the compound results in increased expression of and results in increased phosphorylation of MLKL protein (PMID 38325520)
- necrostatin-1 inhibits the reaction [the compound results in increased expression of and results in increased phosphorylation of MLKL protein] (PMID 38325520)
- necrostatin-1 inhibits the reaction [the compound results in increased expression of RIPK1 protein] (PMID 38325520)
- necrostatin-1 inhibits the reaction [the compound results in increased expression of RIPK3 protein] (PMID 38325520)
- the compound results in increased expression of and results in increased phosphorylation of TP53 protein (PMID 38325520)

Effects on cell and tissue processes:
- the compound affects ADP metabolic process, in Cornea, Stromal Cells, Cells, Cultured (PMID 38325520)
- [the compound affects ADP metabolic process] which results in increased abundance of Adenosine Diphosphate, in Cornea, Stromal Cells, Cells, Cultured (PMID 38325520)
- [the compound results in increased apoptotic process] which results in increased apoptotic body, in Cornea, Stromal Cells, Cells, Cultured (PMID 38325520)
- the compound results in increased apoptotic process, in Cornea, Stromal Cells, Cells, Cultured (PMID 38325520)
- [the compound results in increased apoptotic process] which affects mitochondrion organization, in Cornea, Stromal Cells, Cells, Cultured, Mitochondria (PMID 38325520)
- the compound results in decreased cellular metabolic process, in Cornea, Stromal Cells, Cells, Cultured (PMID 38325520)
- the compound inhibits the reaction [Zymosan results in increased complement activation], in Serum (PMID 14562177)
- the compound results in increased DNA catabolic process, endonucleolytic, in Cornea, Stromal Cells, Cells, Cultured (PMID 38325520)
- [the compound affects mitotic cell cycle process] which results in decreased G2/M transition of mitotic cell cycle, in Cornea, Stromal Cells, Cells, Cultured (PMID 38325520)
- the compound results in increased histamine secretion mediated by immunoglobulin, in Leukocytes (PMID 10966954)
- the compound affects mitotic cell cycle process, in Cornea, Stromal Cells, Cells, Cultured (PMID 38325520)
- [the compound affects mitotic cell cycle process] which results in decreased mitotic S phase, in Cornea, Stromal Cells, Cells, Cultured (PMID 38325520)
- [the compound affects mitotic cell cycle process] which results in increased mitotic G1 phase, in Cornea, Stromal Cells, Cells, Cultured (PMID 38325520)
- the compound affects NAD metabolic process, in Cornea, Stromal Cells, Cells, Cultured (PMID 38325520)
- [the compound affects NAD metabolic process] which results in decreased abundance of NAD, in Cornea, Stromal Cells, Cells, Cultured (PMID 38325520)
- the compound results in increased necroptotic process, in Cornea, Stromal Cells (PMID 38325520)
- the compound affects reactive oxygen species metabolic process, in Cornea, Stromal Cells, Cells, Cultured (PMID 38325520)
- [the compound affects reactive oxygen species metabolic process] which results in increased abundance of Reactive Oxygen Species, in Cornea, Stromal Cells, Cells, Cultured (PMID 38325520)
- the compound results in decreased regulation of blood pressure, in Cardiovascular System (PMID 17106318, 3283227)
- the compound affects regulation of mitochondrial membrane potential, in Cornea, Stromal Cells, Cells, Cultured, Mitochondria (PMID 38325520)
- the compound results in increased vacuole organization, in Cornea, Stromal Cells, Cells, Cultured (PMID 38325520)

Compound: Betaxolol (MeSH D015784)
